Lateral line development enabled by yap1 Drer
GO-CAM causal activity model. Organism: Danio rerio.
Gene products: vgll4b, vgll4l, yap1

Activities:
1. activity of yap1 [mutant phenotype: PMID 42032219]
   is causally upstream of or within posterior lateral line development [mutant phenotype: PMID 42032219]
2. activity of vgll4b [mutant phenotype: PMID 42032219]
   is causally upstream of or within posterior lateral line development [mutant phenotype: PMID 42032219]
3. activity of vgll4l [mutant phenotype: PMID 42032219]
   is causally upstream of or within posterior lateral line development [mutant phenotype: PMID 42032219]